MetJ regulon
Haemophilus ducreyi 35000HP, RegPrecise 3

Biological process: Methionine metabolism; Methionine biosynthesis
Effector: S-adenosylmethionine
Regulator family: MetJ
Regulator locus tag: HD0675
Regulog: MetJ - Pasteurellales
Regulator type: Transcription factor
Regulation mode: repressor
Size: 4 genes in 2 operons
Method: comparative genomics reconstruction; positions are relative to the first gene's start codon

Regulated operons:
- metK. Site: AGACGTCT-(0)-AGATGTAC at -162 (score 6.2). Genes: metK (HD0569): S-adenosylmethionine synthetase (EC 2.5.1.6).
- metN-metI-metQ. Site: AGCATTCT-(0)-AGACGTCT at -56 (score 7.4). Genes: metN (HD1098): Methionine ABC transporter ATP-binding protein; metI (HD1099): Methionine ABC transporter permease protein; metQ (HD1100): Methionine ABC transporter substrate-binding protein.
